ZNF84 (Homo sapiens): relations recorded in Comparative Toxicogenomics Database
Gene-to-gene relations here were derived automatically, often by joining two papers through a shared chemical. They need not mean that one gene acts on the other.

ZNF84 has its expression controlled by NOG [PMID 27188386].
ZNF84 is affected by 17beta-estradiol [PMID 19167446]; CGP 52608 [PMID 28238834]; Resveratrol [PMID 19167446]; aflatoxin B1 [PMID 20106945, 27153756]; aristolochic acid A [PMID 33212167]; atrazine [PMID 22378314]; benzo[a]pyrene [PMID 27901495]; coumestrol [PMID 19167446]; cyclosporin A [PMID 20106945]; disodium selenite [PMID 18175754]; dorsomorphin [PMID 27188386]; doxorubicin [PMID 29803840]; entinostat [PMID 26272509, 27188386]; ethyl methanesulfonate [PMID 23649840]; formaldehyde [PMID 23649840]; gallic acid [PMID 34408198]; geraniol [PMID 27683099]; methyl methanesulfonate [PMID 23649840]; nickel atom [PMID 25583101]; perfluorooctane-1-sulfonic acid [PMID 27153767]; phenylmercury acetate [PMID 26272509, 27188386]; quercetin [PMID 21632981]; sodium arsenite [PMID 28595984, 34032870]; sunitinib [PMID 31533062]; testosterone [PMID 33359661].
ZNF84 is affected by urethane [PMID 28818685]; valproic acid [PMID 23179753, 25979313, 27188386, 28001369, 29154799].
ZNF84 is in a complex with RORA.